EC 5.1.3.37: mannuronan 5-epimerase (BRENDA) (part 2 of 2)
Reaction: [mannuronan]-beta-D-mannuronate = [alginate]-alpha-L-guluronate

Variants (continued):
- Q156A (10% residual activity); Azotobacter vinelandii [Rozeboom 2008]
- Q225A (9% residual activity); Azotobacter vinelandii [Rozeboom 2008]
- Q225E (4% residual activity); Azotobacter vinelandii [Rozeboom 2008]
- Q225N (6% residual activity); Azotobacter vinelandii [Rozeboom 2008]
- R249A (46% residual activity); Azotobacter vinelandii [Rozeboom 2008]
- R321K (about 75% of wild-type activity); Pseudomonas syringae pv. tomato [Wolfram 2014]
- R345A (about 10% of wild-type activity); Pseudomonas syringae pv. tomato [Wolfram 2014]
- R345K (about 40% of wild-type activity); Pseudomonas syringae pv. tomato [Wolfram 2014]
- R345Q (about125% of wild-type activity); Pseudomonas syringae pv. tomato [Wolfram 2014]
- R353E (complete loss of activity); Pseudomonas syringae pv. tomato [Wolfram 2014]
- R369A (about 25% of wild-type activity); Pseudomonas syringae pv. tomato [Wolfram 2014]
- R415C (complete loss of activity); Pseudomonas syringae pv. tomato [Wolfram 2014]
- S344A (about 55% of wild-type activity); Pseudomonas syringae pv. tomato [Wolfram 2014]
- Y149F (complete loss of activity); Azotobacter vinelandii [Rozeboom 2008]
- Y149H (complete loss of activity); Azotobacter vinelandii [Rozeboom 2008]
- Y291F (about 85% of wild-type activity); Pseudomonas syringae pv. tomato [Wolfram 2014]
- Y294A (about 25% of wild-type activity); Pseudomonas syringae pv. tomato [Wolfram 2014]
- Y294F (about 65% of wild-type activity); Pseudomonas syringae pv. tomato [Wolfram 2014]
- Y296A (about 65% of wild-type activity); Pseudomonas syringae pv. tomato [Wolfram 2014]
- Y314F (about 5% of wild-type activity); Pseudomonas syringae pv. tomato [Wolfram 2014]
- Y392A (about 65% of wild-type activity); Pseudomonas syringae pv. tomato [Wolfram 2014]
- Y392F (about 70% of wild-type activity); Pseudomonas syringae pv. tomato [Wolfram 2014]

Subunits:
- enzyme is composed of repeats of two protein modules designated A (385 amino acids) and R (153 amino acids). The modular structure of isoform AlgE1 is A1R1R2R3A2R4. AlgE1 has two catalytic sites for epimerization, each site introducing a different G distribution pattern; Azotobacter vinelandii [Ertesvag 1999]
- purified recombinant His-tagged catalytic domain peptide mass fingerprinting; Ectocarpus siliculosus [Fischl 2016]
- the alginate epimerases display a modular structure composed of one or two catalytic A-modules and from one to seven R-modules having an activating effect on the A-module, NMR structure of overall structure of AlgE4 (AR) using small angle x-ray scattering. Small angle x-ray scattering analyses of AlgE4 and AlgE6 show an overall elongated shape with some degree of flexibility between the modules for both enzymes; Azotobacter vinelandii [Buchinger 2014]
- the alginate epimerases display a modular structure composed of one or two catalytic A-modules and from one to seven R-modules having an activating effect on the A-module, NMR structure of the individual R-modules from AlgE6 (AR1R2R3) and the overall structure of AlgE6 using small angle x-ray scattering, PDB IDs 2ML1, 2ML2, and 2ML3. The AlgE6 R-modules fold into an elongated parallel beta-roll with a shallow, positively charged groove across the module. Small angle x-ray scattering analyses of AlgE4 and AlgE6 show an overall elongated shape with some degree of flexibility between the modules for both enzymes; Azotobacter vinelandii [Buchinger 2014]
- x * 57700, calculated; Azotobacter vinelandii [Sletmoen 2004]
- x * 57700, calculated, x * 79000, SDS-PAGE; Azotobacter vinelandii [Hoidal 1999]
- x * 60000, preform, x * 55000, mature protein, SDS-PAGE; Pseudomonas aeruginosa [Franklin 1994]
- monomer (1 * 120000, SDS-PAGE); Azotobacter vinelandii [Skjak-Braek 1982, Skjak-Braek 1985]

Molecular weight:
- 120000 Da (1 * 120000, SDS-PAGE); Azotobacter vinelandii [Skjak-Braek 1985]
- 120000 Da (PAGE); Azotobacter vinelandii [Skjak-Braek 1982]
- 122000 Da (PAGE); Azotobacter vinelandii [Skjak-Braek 1985]
- 150000 Da (gel filtration); Azotobacter vinelandii [Skjak-Braek 1985]
- 55000 Da (x * 60000, preform, x * 55000, mature protein, SDS-PAGE); Pseudomonas aeruginosa [Franklin 1994]
- 57700 Da (x * 57700, calculated); Azotobacter vinelandii [Sletmoen 2004]
- 57700 Da (x * 57700, calculated, x * 79000, SDS-PAGE); Azotobacter vinelandii [Hoidal 1999]
- 60000 Da (x * 60000, preform, x * 55000, mature protein, SDS-PAGE); Pseudomonas aeruginosa [Franklin 1994]
- 79000 Da (x * 57700, calculated, x * 79000, SDS-PAGE); Azotobacter vinelandii [Hoidal 1999]

pH optimum:
- 6.5-7; Azotobacter vinelandii [Hoidal 1999]
- 6.9 (assay at); Azotobacter vinelandii [Stanisci 2018]
- 7; Azotobacter vinelandii [Skjak-Braek 1985]
- 7-8.2 (recombinant enzyme); Saccharina japonica [Inoue 2016]
- 7.3 (assay at); Pseudomonas aeruginosa [Jerga 2006a]

pH range:
- 5.5-10 (activity range, profile overview); Saccharina japonica [Inoue 2016]
- 8 (complete loss of activity above); Azotobacter vinelandii [Hoidal 1999]

Temperature optimum:
- 25 °C (assay at); Pseudomonas aeruginosa [Jerga 2006a]
- 35 °C (recombinant enzyme); Saccharina japonica [Inoue 2016]
- 37 °C; Azotobacter vinelandii [Hoidal 1999]
- 37 °C (assay at); Azotobacter vinelandii [Stanisci 2018]

Temperature range:
- 60 °C (activity range, profile overview); Saccharina japonica [Inoue 2016]

pI:
- 4.5 (isoelectric focusing); Azotobacter vinelandii [Skjak-Braek 1985]

Thermal stability:
- 50 °C (stable up to); Azotobacter vinelandii [Hoidal 1999]

Storage:
- -80 °C, 10% (v/v) glycerol, retains full catalytic activity for at least two months; Pseudomonas aeruginosa [Jerga 2006a]

Crystal structure:
- 15N-HSQC spectrum of the 17.7 kDa R2 module of AlgE6, together with the assignments of the resonances. The backbone and the side-chain assignments are essentially complete, side-chain amide groups of all Asn and Gln are assigned. Most of the protons and the carbon atoms of aromatic side-chains are assigned; Azotobacter vinelandii [Andreassen 2011]
- dynamic force spectroscopy and comparison of epimeases AlgE4, AlgE6, recombinant construct PKA1 composed of A- and R-modules from various AlgE's, as well as separate R- and A-modules. The strength of the protein-mannuronan interaction, at a loading rate of 0.6 nN/s, variy from 73 pN (AlgE4) to 144 pN (A-module). The potential width, that is, the distance from the activation barrier to the bound substrate molecule, is 0.23 nm for AlgE4, 0.19 nm for AlgE6 and 0.1 nm for the A-module. No attraction is observed between the R-module and the substrate. The observations indicate that the A-module contains the substrate binding site and that the R-module modulates the enzyme-substrate binding strength; Azotobacter vinelandii [Sletmoen 2005]
- dynamic force spectroscopy and comparison of epimerases AlgE4, AlgE6, recombinant construct PKA1 composed of A- and R-modules from various AlgE's, as well as separate R- and A-modules. The strength of the protein-mannuronan interaction, at a loading rate of 0.6 nN/s, vary from 73 pN (AlgE4) to 144 pN (A-module). The potential width, that is, the distance from the activation barrier to the bound substrate molecule, is 0.23 nm for AlgE4, 0.19 nm for AlgE6 and 0.1 nm for the A-module. No attraction is observed between the R-module and the substrate. The observations indicate that the A-module contains the substrate binding site and that the R-module modulates the enzyme-substrate binding strength; Azotobacter vinelandii [Sletmoen 2005]
- Dynamic Force Spectroscopy. The position of the activation barrier is 0.23 nm for the AlgE4 and 0.10 nm for its A-module. The lack of interaction observed between the R-module and mannuronan suggest that the A-module contains the binding site for the polymer substrate. The ratio between the epimerase-mannuronan dissociation rate and the catalytic rate for epimerization of single hexose residues suggests a processive mode of action of the AlgE4 epimerase yielding the observed sequence pattern in the uronan associated with the A-module of this enzyme; Azotobacter vinelandii [Sletmoen 2004]
- NMR structure of the R-module from AlgE4. The R-module folds into a right-handed parallel beta-roll. Its overall shape is an elongated molecule with a positively charged patch that interacts with the substrate. Titration of the R-module with thulium indicates possible calcium binding sites in the loops formed by the nonarepeat sequences in the N-terminal part of the molecule. Calcium binding is important for the stability of the R-module. Calcium ions can be incorporated in these loops without structural violations and changes; Azotobacter vinelandii [Aachmann 2006]
- to 2.1 A resolution. Isoform AlgE4A folds into a right-handed parallel beta-helix structure. The alpha-helix is composed of four parallel beta-sheets, comprising 12 complete turns, and has an amphipathic alpha-helix near the N terminus. The catalytic site is positioned in a positively charged cleft formed by loops extending from the surface encompassing Asp152, an amino acid important for the reaction; Azotobacter vinelandii [Rozeboom 2008]
- to 2.1 A resolution. Isoform AlgG is a long right-handed parallel beta-helix with an elaborate lid structure. Residue His319 acts as the catalytic base and that Arg345 neutralizes the acidic group during the epimerase reaction. Water is the likely catalytic acid. Substrate docking studies suggest that a conserved electropositive groove facilitates polymannuronate binding and contains at least nine substrate binding subsite; Pseudomonas syringae pv. tomato [Wolfram 2014]

Cloning:
- erxpression in Escherichia coli; Pseudomonas aeruginosa [Jerga 2006a]
- expression in Escherichia coli; Azotobacter vinelandii, Pseudomonas aeruginosa, Pseudomonas syringae pv. tomato [Campa 2004, Sletmoen 2004, Franklin 1994, Ertesvag 1998, Hoidal 1999, Wolfram 2014]
- expression of the gene encoding for the isoform AlgE6 R2 module, residues 534-693, in Escherichia coli; Azotobacter vinelandii [Andreassen 2011]
- gene algE4, recombinant expression in Escherichia coli strain ER2566, and expression of chimeric enzyme mutant AlgE64; Azotobacter vinelandii [Buchinger 2014]
- gene algE6, recombinant expression in Escherichia coli strain ER2566, and expression of chimeric enzyme mutant AlgE64, recombinant expression of the R-modules, AlgE6R1, AlgE6R2, and AlgE6R3; Azotobacter vinelandii [Buchinger 2014]
- gene c5epi, DNA and amino acid sequence determination and analysis revealing eight partial amino acid sequences, SjC5-I to -VIII, highest frequency of clone SjC5-VI is found and elucidated with respect to full-length cDNA and putative gene structure, sequence comparisons, RT-PCR enzyme expression analysis in brown algae, functional heterologous expression of His-tagged MC5E clone SjC5-VI in Spodoptera frugiperda Sf9 cells via baculovirus transfection system, and protein secretion; Saccharina japonica [Inoue 2016]
- gene MEP13, genetic structure, phylogenetic tree, recombinant expression of the codon-optimized His-tagged catalytic domain, MEP13-C5, in Escherichia coli strain BL21 CodonPlus(DE3)RIPL in inclusion bodies. The usage of Escherichia coli strain Rosettagami2(DE3)pLysS produces larger and more significant inclusion bodies than Escherichia coli strain BL21CodonPlus(DE3)RIPL; Ectocarpus siliculosus [Fischl 2016]
- gene MEP18, genetic structure, phylogenetic tree, recombinant expression of the His-tagged catalytic domain, MEP18-C5, in Escherichia coli strain BL21 CodonPlus(DE3)RIPL; Ectocarpus siliculosus [Fischl 2016]
- gene MEP2, genetic structure, phylogenetic tree, recombinant expression of the His-tagged catalytic domain, MEP2-C5, in Escherichia coli strain BL21 CodonPlus(DE3)RIPL; Ectocarpus siliculosus [Fischl 2016]
- gene MEP21, genetic structure, phylogenetic tree, recombinant expression of the His-tagged catalytic domain, MEP21-C5, in Escherichia coli strain BL21 CodonPlus(DE3)RIPL; Ectocarpus siliculosus [Fischl 2016]
- gene MEP25, genetic structure, phylogenetic tree, recombinant expression of the His-tagged catalytic domain, MEP25-C5, in Escherichia coli strain BL21 CodonPlus(DE3)RIPL; Ectocarpus siliculosus [Fischl 2016]
- gene MEP26, genetic structure, phylogenetic tree, recombinant expression of the His-tagged catalytic domain, MEP26-C5, in Escherichia coli strain BL21 CodonPlus(DE3)RIPL; Ectocarpus siliculosus [Fischl 2016]
- gene MEP27, genetic structure, phylogenetic tree, recombinant expression of the His-tagged catalytic domain, MEP27-C5, in Escherichia coli strain BL21 CodonPlus(DE3)RIPL; Ectocarpus siliculosus [Fischl 2016]
- gene MEP28, genetic structure, phylogenetic tree, recombinant expression of the His-tagged catalytic domain, MEP28-C5, in Escherichia coli strain BL21 CodonPlus(DE3)RIPL; Ectocarpus siliculosus [Fischl 2016]
- gene MEP29, genetic structure, phylogenetic tree, recombinant expression of the His-tagged catalytic domain, MEP29-C5, in Escherichia coli strain BL 21CodonPlus(DE3)RIPL; Ectocarpus siliculosus [Fischl 2016]
- gene MEP4, genetic structure, phylogenetic tree, recombinant expression of the His-tagged catalytic domain, MEP4-C5, in Escherichia coli strain BL21 CodonPlus(DE3)RIPL; Ectocarpus siliculosus [Fischl 2016]
- gene MEP6, genetic structure, phylogenetic tree, recombinant expression of the His-tagged catalytic domain, MEP6-C5, in Escherichia coli strain BL21 CodonPlus(DE3)RIPL; Ectocarpus siliculosus [Fischl 2016]
- gene MEP7, genetic structure, phylogenetic tree, recombinant expression of the His-tagged catalytic domain, MEP7-C5, in Escherichia coli strain BL21 CodonPlus(DE3)RIPL; Ectocarpus siliculosus [Fischl 2016]
- recombinant His-tagged enzyme expression in Escherichia coli strain BL21(DE3), subcloning in Escherichia coli strain DH5alpha; Azotobacter vinelandii [Stanisci 2018]

Purification:
- rapid purification procedure based on fast protein liquid chromatography on MonoQ resin; Azotobacter vinelandii [Skjak-Braek 1985]
- recombinant enzyme AlgE4 and chimeric enzyme mutant AlgE64 from Escherichia coli strain ER2566 by chitin affinity chromatography, dialysis, and gel filtration; Azotobacter vinelandii [Buchinger 2014]
- recombinant enzyme AlgE6 and chimeric enzyme mutant AlgE64, and of recombinant R-modules from Escherichia coli strain ER2566 by chitin affinity chromatography, dialysis, and gel filtration; Azotobacter vinelandii [Buchinger 2014]
- recombinant His-tagged catalytic domain, MEP13-C5, solubilized from Escherichia coli strain BL21 CodonPlus(DE3)RIPL inclusion bodies; Ectocarpus siliculosus [Fischl 2016]
- recombinant His-tagged enzyme from Escherichia coli strain BL21(DE3) by gel filtration, nickel affinity and chitin affinity chromatography; Azotobacter vinelandii [Stanisci 2018]
- recombinant secreted His-tagged MC5E clone SjC5-VI from Spodoptera frugiperda Sf9 cells by dialysis and nickel affinity chromatography; Saccharina japonica [Inoue 2016]
- using a Sepharose 6B column containing alginate covalently linked to the hydroxyl groups; Azotobacter vinelandii [Skjak-Braek 1982]

Renaturation:
- epimerase activity of AlgE4 preincubated with 1 mM Na2EDTA can be restored by the addition of a molar excess of Ca2+; Azotobacter vinelandii [Hoidal 1999]
- recombinant His-tagged catalytic domain, MEP13-C5, from Escherichia coli strain BL21 CodonPlus(DE3)RIPL inclusion bodies, the protein is successfully refolded using an on-column refolding procedure; Ectocarpus siliculosus [Fischl 2016]

Application:
- analysis (development of a high-throughput screening method to discriminate between different alginate structures); Azotobacter vinelandii [Tondervik 2013]
- analysis (in vitro assay for mannuronan C5 epimerization wherein extracts of Escherichia coli expressing high levels of AlgG are incubated with polymannuronate. Epimerization of D-mannuronate to L-guluronate residues in the polymer is detected enzymatically, using a L-guluronate-specific alginate lyase of Klebsieila aerogenes); Pseudomonas aeruginosa [Franklin 1994]
- analysis (rapid and reproducible assay for the analysis of epimerase activity in the fermentation broth using [3H]-alginate as a substrate. The effects of potential interfering compounds are characterized and the uncertainty of the analysis system has been determined. A standard method suitable for use directly on the fermentation broth with a standard deviation within a single analysis of 2.5% has been developed); Azotobacter vinelandii [Ramstad 1997]

Names used:
- AlgE1; Azotobacter vinelandii [Svanem 2001, Tondervik 2013, Ertesvag 1999, Stanisci 2018]
- AlgE2; Azotobacter vinelandii [Stanisci 2018]
- AlgE3; Azotobacter vinelandii [Steigedal 2008, Stanisci 2018]
- AlgE4; Azotobacter vinelandii [Campa 2004, Sletmoen 2004, Hartmann 2006, Stanisci 2018, Buchinger 2014]
- AlgE5; Azotobacter vinelandii [Stanisci 2018]
- AlgE6; Azotobacter vinelandii [Andreassen 2011, Stanisci 2018, Buchinger 2014]
- AlgE7; Azotobacter vinelandii [Svanem 2001, Stanisci 2018]
- algG; Pseudomonas fluorescens, Pseudomonas aeruginosa [Morea 2001, Franklin 1994]
- c5epi; Saccharina japonica [Inoue 2016]
- ManC5-E; Ectocarpus siliculosus [Fischl 2016]
- mannuronan C5-epimerase; Saccharina japonica, Azotobacter vinelandii, Ectocarpus siliculosus [Inoue 2016, Stanisci 2018, Fischl 2016]
- MC5E; Saccharina japonica [Inoue 2016]
- MEP13; Ectocarpus siliculosus [Fischl 2016]
- MEP13-C5; Ectocarpus siliculosus [Fischl 2016]
- MEP18; Ectocarpus siliculosus [Fischl 2016]
- MEP18-C5; Ectocarpus siliculosus [Fischl 2016]
- Mep2; Ectocarpus siliculosus [Fischl 2016]
- MEP2-C5; Ectocarpus siliculosus [Fischl 2016]
- MEP21; Ectocarpus siliculosus [Fischl 2016]
- MEP21-C5; Ectocarpus siliculosus [Fischl 2016]
- MEP25; Ectocarpus siliculosus [Fischl 2016]
- MEP25-C5; Ectocarpus siliculosus [Fischl 2016]
- MEP26; Ectocarpus siliculosus [Fischl 2016]
- MEP26-C5; Ectocarpus siliculosus [Fischl 2016]
- MEP27; Ectocarpus siliculosus [Fischl 2016]
- MEP27-C5; Ectocarpus siliculosus [Fischl 2016]
- MEP28; Ectocarpus siliculosus [Fischl 2016]
- MEP28-C5; Ectocarpus siliculosus [Fischl 2016]
- MEP29; Ectocarpus siliculosus [Fischl 2016]
- MEP29-C5; Ectocarpus siliculosus [Fischl 2016]
- Mep4; Ectocarpus siliculosus [Fischl 2016]
- MEP4-C5; Ectocarpus siliculosus [Fischl 2016]
- Mep6; Ectocarpus siliculosus [Fischl 2016]
- MEP6-C5; Ectocarpus siliculosus [Fischl 2016]
- Mep7; Ectocarpus siliculosus [Fischl 2016]
- MEP7-C5; Ectocarpus siliculosus [Fischl 2016]
- poly(beta-D-mannuronate) C5 epimerase 4; Azotobacter vinelandii [Campa 2004, Sletmoen 2004]

References:
[Svanem 2001] Svanem, B.I.; Strand, W.I.; Ertesvag, H.; Skjak-Braek, G.; Hartmann, M.; Barbeyron, T.; Valla, S. The catalytic activities of the bifunctional Azotobacter vinelandii mannuronan C-5-epimerase and alginate lyase AlgE7 probably originate from the same active site in the enzyme (2001), J. Biol. Chem., 276, 31542-31550.
[Campa 2004] Campa, C.; Holtan, S.; Nilsen, N.; Bjerkan, T.M.; Stokke, B.T.; Skjak-Braek, G. Biochemical analysis of the processive mechanism for epimerization of alginate by mannuronan C-5 epimerase AlgE4 (2004), Biochem. J., 381, 155-164.
[Jerga 2006a] Jerga, A.; Raychaudhuri, A.; Tipton, P.A. Pseudomonas aeruginosa C5-mannuronan epimerase: steady-state kinetics and characterization of the product (2006), Biochemistry, 45, 552-560.
[Tondervik 2013] Tondervik, A.; Klinkenberg, G.; Aachmann, F.L.; Svanem, B.I.; Ertesvag, H.; Ellingsen, T.E.; Valla, S.; Skjak-Braek, G.; Sletta, H. Mannuronan C-5 epimerases suited for tailoring of specific alginate structures obtained by high-throughput screening of an epimerase mutant library (2013), Biomacromolecules, 14, 2657-2666.
[Sletmoen 2004] Sletmoen, M.; Skjak-Braek, G.; Stokke, B.T. Single-molecular pair unbinding studies of mannuronan C-5 epimerase AlgE4 and its polymer substrate (2004), Biomacromolecules, 5, 1288-1295.
[Andreassen 2011] Andreassen, T; Buchinger, E.; Skjak-Braek, G.; Valla, S.; Aachmann, F.L. 1H, 13C and 15N resonances of the AlgE62 subunit from Azotobacter vinelandii mannuronan C5-epimerase (2011), Biomol. NMR Assign., 5, 147-149.
[Hartmann 2006] Hartmann, M.; Dentini, M.; Ingar Draget, K; Skjak-Braek, G. Enzymatic modification of alginates with the mannuronan C-5epimerase AlgE4 enhances their solubility at low pH (2006), Carbohydr. Polym., 63, 257-262.
[Skjak-Braek 1982] Skjak-Braek, G.; Larsen, BB. Purification of mannuronan C-5-epimerase by affinity chromatography on alginate-Sepharose (1982), Carbohydr. Res., 103, 137-140.
[Skjak-Braek 1985] Skjak-Braek, G.; Larsen, B. Biosynthesis of alginate: Purification and characterisation of mannuronan C-5-epimerase from Azotobacter vinelandii (1985), Carbohydr. Res., 139, 273-283.
[Sletmoen 2005] Sletmoen, M.; Skjak-Braek, G.; Stokke, B.T. Mapping enzymatic functionalities of mannuronan C-5 epimerases and their modular units by dynamic force spectroscopy (2005), Carbohydr. Res., 340, 2782-2795.
[Steigedal 2008] Steigedal, M.; Sletta, H.; Moreno, S.; Maerk, M.; Christensen, B.E.; Bjerkan, T.; Ellingsen, T.E.; Espin, G.; Ertesvag, H.; Valla, S.; Environ. Microbiol. 10, 1760-1770 (2008) The Azotobacter vinelandii AlgE mannuronan C-5-epimerase family is essential for the in vivo control of alginate monomer composition and for functional cyst formation
[Ramstad 1997] Ramstad, M.V.; Elingsen, T.E.; Levine, D.W. Determination of mannuronan C-5-epimerase activity in fermentation broth of Azotobacter vinelandii (1997), Enzyme Microb. Technol., 20, 308-316.
[Morea 2001] Morea, A.; Mathee, K.; Franklin, M.J.; Giacomini, A.; ORegan, M.; Ohman, D.E. Characterization of algG encoding C5-epimerase in the alginate biosynthetic gene cluster of Pseudomonas fluorescens (2001), Gene, 278, 107-114.
[Franklin 1994] Franklin, M.J.; Chitnis, C.E.; Gacesa, P.; Sonesson, A.; White, D.C.; Ohman, D.E. Pseudomonas aeruginosa AlgG is a polymer level alginate C5-mannuronan epimerase (1994), J. Bacteriol., 176, 1821-1830.
[Ertesvag 1999] Ertesvag, H.; Valla, S. The A modules of the Azotobacter vinelandii mannuronan-C-5-epimerase AlgE1 are sufficient for both epimerization and binding of Ca2+ (1999), J. Bacteriol., 181, 3033-3038.
[Ertesvag 1998] Ertesvag, H.; Hoidal, H.K.; Skjak-Braek, G.; Valla, S. The Azotobacter vinelandii mannuronan C-5-epimerase AlgE1 consists of two separate catalytic domains (1998), J. Biol. Chem., 273, 30927-30932.
[Hoidal 1999] Hoidal, H.K.; Ertesvag, H.; Skjak-Braek, G.; Stokke, B.T.; Valla, S. The recombinant Azotobacter vinelandii mannuronan C-5-epimerase AlgE4 epimerizes alginate by a nonrandom attack mechanism (1999), J. Biol. Chem., 274, 12316-12322.
[Aachmann 2006] Aachmann, F.L.; Svanem, B.I.; Guentert, P.; Petersen, S.B.; Valla, S.; Wimmer, R. NMR structure of the R-module: a parallel beta-roll subunit from an Azotobacter vinelandii mannuronan C-5 epimerase (2006), J. Biol. Chem., 281, 7350-7356.
[Rozeboom 2008] Rozeboom, H.J.; Bjerkan, T.M.; Kalk, K.H.; Ertesvag, H.; Holtan, S.; Aachmann, F.L.; Valla, S.; Dijkstra, B.W. Structural and mutational characterization of the catalytic A-module of the mannuronan C-5-epimerase AlgE4 from Azotobacter vinelandii (2008), J. Biol. Chem., 283, 23819-23828.
[Wolfram 2014] Wolfram, F.; Kitova, E.N.; Robinson, H.; Walvoort, M.T.; Codee, J.D.; Klassen, J.S.; Howell, P.L. Catalytic mechanism and mode of action of the periplasmic alginate epimerase AlgG (2014), J. Biol. Chem., 289, 6006-6019.
[Inoue 2016] Inoue, A.; Satoh, A.; Morishita, M.; Tokunaga, Y.; Miyakawa, T.; Tanokura, M.; Ojima, T. Functional heterologous expression and characterization of mannuronan C5-epimerase from the brown alga Saccharina japonica (2016), Algal Res., 16, 282-291 .
[Stanisci 2018] Stanisci, A.; Aarstad, O.A.; Tondervik, A.; Sletta, H.; Dypas, L.B.; Skjak-Braek, G.; Aachmann, F.L. Overall size of mannuronan C5-epimerases influences their ability to epimerize modified alginates and alginate gels (2018), Carbohydr. Polym., 180, 256-263 .
[Fischl 2016] Fischl, R.; Bertelsen, K.; Gaillard, F.; Coelho, S.; Michel, G.; Klinger, M.; Boyen, C.; Czjzek, M.; Herve, C. The cell-wall active mannuronan C5-epimerases in the model brown alga Ectocarpus From gene context to recombinant protein (2016), Glycobiology, 26, 973-983 .
[Buchinger 2014] Buchinger, E.; Knudsen, D.H.; Behrens, M.A.; Pedersen, J.S.; Aarstad, O.A.; Tondervik, A.; Valla, S.; Skjak-Braek, G.; Wimmer, R.; Aachmann, F.L. Structural and functional characterization of the R-modules in alginate C-5 epimerases AlgE4 and AlgE6 from Azotobacter vinelandii (2014), J. Biol. Chem., 289, 31382-31396 .